1-(carboxymethylthio)tetradecane
Mus musculus, Comparative Toxicogenomics Database, MeSH C062078

1-(carboxymethylthio)tetradecane results in increased expression of mRNA:
- Plin2 (PMID 16489205)

Interactions in context:
- 1-(carboxymethylthio)tetradecane binds to and results in increased activity of PPARB protein (PMID 16731579)
